Regulation of actin cytoskeleton (SBML model, repository biomodels-net/path2models) (part 2 of 2)

Organism: Homo sapiens
Annotated as: KEGG hsa04810, GO:0030036

Model of “Regulation of actin cytoskeleton” in “Homo sapiens (human)”
Original Entry
KGML comment: “Creation date: Jun 24, 2011 12:50:31 +0900 (GMT+09:00)”
KGML version was: 0.71

- IQGAP: symbol qual_IQGAP; KEGG hsa:10788; KEGG hsa:128239; KEGG hsa:8826; GeneID 10788; GeneID 128239; GeneID 8826; OMIM:605401; OMIM:603379. Original Kegg Entry Description for “IQGAP2”: IQ motif containing GTPase activating protein 2 Description for “IQGAP3, MGC10170, MGC10831, MGC1947”: IQ motif containing GTPase activating protein 3 Description for “IQGAP1, HUMORFA01, KIAA0051, SAR1, p195”: IQ motif containing GTPase activating protein 1
- ARHGAP35: symbol qual_ARHGAP35; KEGG hsa:2909; GeneID 2909; OMIM:605277; Ensembl ENSG00000160007; UniProt Q9NRY4 ARHGAP35; hgnc HGNC:4591. Original Kegg Entry Description for “ARHGAP35, GRF-1, GRLF1, KIAA1722, MGC10745, P190-A, P190A, p190ARhoGAP, p190RhoGAP”: Rho GTPase activating protein 35
- VAV3: symbol qual_VAV3; KEGG hsa:10451; KEGG hsa:26230; KEGG hsa:7074; KEGG hsa:7409; KEGG hsa:7410; GeneID 10451; GeneID 26230; GeneID 7074. Original Kegg Entry Description for “VAV3, FLJ40431”: vav 3 guanine nucleotide exchange factor Description for “TIAM2, FLJ41865, STEF, TIAM-2”: T-cell lymphoma invasion and metastasis 2 Description for “TIAM1, FLJ36302”: T-cell lymphoma invasion and metastasis 1 Description for “VAV1, VAV”: vav 1 guanine nucleotide exchange factor Description for “VAV2, VAV-2”: vav 2 guanine nucleotide exchange factor
- MAPK: symbol qual_MAPK; KEGG hsa:5594; KEGG hsa:5595; GeneID 5594; GeneID 5595; OMIM:176948; OMIM:601795; Ensembl ENSG00000100030; Ensembl ENSG00000102882. Original Kegg Entry Description for “MAPK1, ERK, ERK2, ERT1, MAPK2, P42MAPK, PRKM1, PRKM2, p38, p40, p41, p41mapk”: mitogen-activated protein kinase 1 Description for “MAPK3, ERK-1, ERK1, ERT2, HS44KDAP, HUMKER1A, MGC20180, P44ERK1, P44MAPK, PRKM3, p44-ERK1, p44-MAPK”: mitogen-activated protein kinase 3
- MAP2K: symbol qual_MAP2K; KEGG hsa:5604; KEGG hsa:5605; GeneID 5604; GeneID 5605; OMIM:176872; OMIM:601263; Ensembl ENSG00000169032; Ensembl ENSG00000126934. Original Kegg Entry Description for “MAP2K1, MAPKK1, MEK1, MKK1, PRKMK1”: mitogen-activated protein kinase kinase 1 (EC:2.7.12.2) Description for “MAP2K2, FLJ26075, MAPKK2, MEK2, MKK2, PRKMK2”: mitogen-activated protein kinase kinase 2 (EC:2.7.12.2)
- BRAF: symbol qual_BRAF; KEGG hsa:369; KEGG hsa:4342; KEGG hsa:5894; KEGG hsa:673; GeneID 369; GeneID 4342; GeneID 5894; GeneID 673. Original Kegg Entry Description for “ARAF, A-RAF, ARAF1, PKS2, RAFA1”: v-raf murine sarcoma 3611 viral oncogene homolog (EC:2.7.11.1) Description for “MOS, MGC119962, MGC119963, MSV”: v-mos Moloney murine sarcoma viral oncogene homolog (EC:2.7.11.1) Description for “RAF1, CRAF, NS5, Raf-1, c-Raf”: v-raf-1 murine leukemia viral oncogene homolog 1 Description for “BRAF, B-RAF1, BRAF1, FLJ95109, MGC126806, MGC138284, NS7, RAFB1”: v-raf murine sarcoma viral oncogene homolog B1 (EC:2.7.11.1)
- PIK3: symbol qual_PIK3; KEGG hsa:23533; KEGG hsa:5290; KEGG hsa:5291; KEGG hsa:5293; KEGG hsa:5294; KEGG hsa:5295; KEGG hsa:5296; KEGG hsa:8503. Original Kegg Entry Description for “PIK3R5, F730038I15Rik, FLJ26116, FOAP-2, P101-PI3K, p101”: phosphoinositide-3-kinase, regulatory subunit 5 Description for “PIK3CA, MGC142161, MGC142163, PI3K, p110-alpha”: phosphoinositide-3-kinase, catalytic, alpha polypeptide Description for “PIK3CB, DKFZp779K1237, MGC133043, P110BETA, PI3K, PI3KBETA, PIK3C1”: phosphoinositide-3-kinase, catalytic, beta polypeptide (EC:2.7.1.153) Description for “PIK3CD, P110DELTA, PI3K, p110D”: phosphoinositide-3-kinase, catalytic, delta polypeptide (EC:2.7.1.153) Description for “PIK3CG, PI3CG, PI3K, PI3Kgamma, PIK3”: p
- ARHGEF6: symbol qual_ARHGEF6; KEGG hsa:9459; GeneID 9459; OMIM:300267; Ensembl ENSG00000129675; UniProt Q15052 ARHGEF6; UniProt Q8N4Q3; hgnc HGNC:685. Original Kegg Entry Description for “ARHGEF6, COOL2, Cool-2, KIAA0006, MRX46, PIXA, alpha-PIX, alphaPIX”: Rac/Cdc42 guanine nucleotide exchange factor (GEF) 6
- DOCK1: symbol qual_DOCK1; KEGG hsa:1793; GeneID 1793; OMIM:601403; Ensembl ENSG00000150760; UniProt Q14185 DOCK1; hgnc HGNC:2987. Original Kegg Entry Description for “DOCK1, DOCK180, ced5”: dedicator of cytokinesis 1
- FGD: symbol qual_FGD; KEGG hsa:2245; KEGG hsa:89846; GeneID 2245; GeneID 89846; OMIM:300546; Ensembl ENSG00000102302; Ensembl ENSG00000127084; UniProt P98174 FGD1. Original Kegg Entry Description for “FGD1, AAS, FGDY, MRXS16, ZFYVE3”: FYVE, RhoGEF and PH domain containing 1 Description for “FGD3, FLJ00004, MGC117260, ZFYVE5”: FYVE, RhoGEF and PH domain containing 3
- GNG12: symbol qual_GNG12; KEGG hsa:55970; GeneID 55970; Ensembl ENSG00000172380; UniProt Q9UBI6 GNG12; UniProt Q69YP5 GNG12; hgnc HGNC:19663. Original Kegg Entry Description for “GNG12, FLJ31352, FLJ34695”: guanine nucleotide binding protein (G protein), gamma 12
- CRK: symbol qual_CRK; KEGG hsa:1398; KEGG hsa:1399; GeneID 1398; GeneID 1399; OMIM:164762; OMIM:602007; Ensembl ENSG00000167193; Ensembl ENSG00000099942. Original Kegg Entry Description for “CRK, CRKII”: v-crk sarcoma virus CT10 oncogene homolog (avian) Description for “CRKL”: v-crk sarcoma virus CT10 oncogene homolog (avian)-like
- BCAR1: symbol qual_BCAR1; KEGG hsa:9564; GeneID 9564; OMIM:602941; Ensembl ENSG00000050820; UniProt P56945 BCAR1; UniProt B4DEV4 BCAR1; UniProt B4DIW5 BCAR1; UniProt E9PCL5 BCAR1. Original Kegg Entry Description for “BCAR1, CAS, CAS1, CASS1, CRKAS, FLJ12176, FLJ45059, P130Cas”: breast cancer anti-estrogen resistance 1
- PTK2: symbol qual_PTK2; KEGG hsa:5747; GeneID 5747; OMIM:600758; Ensembl ENSG00000169398; UniProt Q05397 PTK2; UniProt B4E2N6 PTK2; UniProt Q59GM6; UniProt Q658W2. Original Kegg Entry Description for “PTK2, FADK, FAK, FAK1, FRNK, PPP1R71, pp125FAK”: PTK2 protein tyrosine kinase 2
- CHRM5: symbol qual_CHRM5; KEGG hsa:1128; KEGG hsa:1129; KEGG hsa:1131; KEGG hsa:1132; KEGG hsa:1133; KEGG hsa:623; KEGG hsa:624; GeneID 1128. Original Kegg Entry Description for “CHRM1, HM1, M1, M1R, MGC30125”: cholinergic receptor, muscarinic 1 Description for “CHRM2, FLJ43243, HM2, MGC120006, MGC120007”: cholinergic receptor, muscarinic 2 Description for “CHRM3, HM3”: cholinergic receptor, muscarinic 3 Description for “CHRM4, HM4, M4R”: cholinergic receptor, muscarinic 4 Description for “CHRM5, HM5, MGC41838”: cholinergic receptor, muscarinic 5 Description for “BDKRB1, B1BKR, B1R, BKB1R, BKR1, BRADYB1”: bradykinin receptor B1 Description for “BDKRB2, B2R, BK-2, BK2, BKR2, BRB2, DKFZp686O088”: bradykinin receptor B2
- SRC: symbol qual_SRC; KEGG hsa:6714; GeneID 6714; OMIM:190090; Ensembl ENSG00000197122; UniProt P12931 SRC; hgnc HGNC:11283; EC 2.7.10.2. Original Kegg Entry Description for “SRC, ASV, SRC1, c-SRC, p60-Src”: v-src sarcoma (Schmidt-Ruppin A-2) viral oncogene homolog (avian)
- ITG: symbol qual_ITG; KEGG hsa:22801; KEGG hsa:3655; KEGG hsa:3672; KEGG hsa:3673; KEGG hsa:3674; KEGG hsa:3675; KEGG hsa:3676; KEGG hsa:3678. Original Kegg Entry Description for “ITGA11, HsT18964”: integrin, alpha 11 Description for “ITGA6, CD49f, DKFZp686J01244, FLJ18737, ITGA6B, VLA-6”: integrin, alpha 6 Description for “ITGA1, CD49a, VLA1”: integrin, alpha 1 Description for “ITGA2, BDPLT9, BR, CD49B, GPIa, VLA-2, VLAA2”: integrin, alpha 2 (CD49B, alpha 2 subunit of VLA-2 receptor) Description for “ITGA2B, BDPLT2, CD41, CD41B, GP2B, GPIIb, GT, GTA, HPA3”: integrin, alpha 2b (platelet glycoprotein IIb of IIb/IIIa complex, antigen CD41) Description for “ITGA3, CD49C, FLJ34631, FLJ34704, GAP-B3, GAPB3, MSK18, VCA-2, VL3A, VLA3a”: int
- FN1: symbol qual_FN1; KEGG hsa:2335; GeneID 2335; OMIM:135600; Ensembl ENSG00000115414; UniProt P02751 FN1; UniProt Q6MZF4; UniProt Q6N084; UniProt E9PG29 FN1. Original Kegg Entry Description for “FN1, CIG, DKFZp686F10164, DKFZp686H0342, DKFZp686I1370, DKFZp686O13149, ED-B, FINC, FN, FNZ, GFND, GFND2, LETS, MSF”: fibronectin 1
- NRAS: symbol qual_NRAS; KEGG hsa:22800; KEGG hsa:22808; KEGG hsa:3265; KEGG hsa:3845; KEGG hsa:4893; KEGG hsa:6237; GeneID 22800; GeneID 22808. Original Kegg Entry Description for “RRAS2, TC21”: related RAS viral (r-ras) oncogene homolog 2 Description for “MRAS, FLJ42964, M-RAs, R-RAS3, RRAS3”: muscle RAS oncogene homolog Description for “HRAS, C-BAS/HAS, C-H-RAS, C-HA-RAS1, CTLO, H-RASIDX, HAMSV, HRAS1, K-RAS, N-RAS, RASH1”: v-Ha-ras Harvey rat sarcoma viral oncogene homolog Description for “KRAS, C-K-RAS, K-RAS2A, K-RAS2B, K-RAS4A, K-RAS4B, KI-RAS, KRAS1, KRAS2, NS, NS3, RASK2”: v-Ki-ras2 Kirsten rat sarcoma viral oncogene homolog Description for “NRAS, ALPS4, N-ras, NRAS1, NS6”: neuroblastoma RAS viral (v-ras) oncogene homolog Desc
- GNA1: symbol qual_GNA1; KEGG hsa:10672; KEGG hsa:2768; GeneID 10672; GeneID 2768; OMIM:604406; OMIM:604394; Ensembl ENSG00000120063; Ensembl ENSG00000146535. Original Kegg Entry Description for “GNA13, G13, MGC46138”: guanine nucleotide binding protein (G protein), alpha 13 Description for “GNA12, MGC104623, MGC99644, NNX3, RMP, gep”: guanine nucleotide binding protein (G protein) alpha 12
- SOS: symbol qual_SOS; KEGG hsa:6654; KEGG hsa:6655; GeneID 6654; GeneID 6655; OMIM:182530; OMIM:601247; Ensembl ENSG00000115904; Ensembl ENSG00000100485. Original Kegg Entry Description for “SOS1, GF1, GGF1, GINGF, HGF, NS4”: son of sevenless homolog 1 (Drosophila) Description for “SOS2, FLJ25596”: son of sevenless homolog 2 (Drosophila)
- FGFR2: symbol qual_FGFR2; KEGG hsa:1956; KEGG hsa:2260; KEGG hsa:2261; KEGG hsa:2263; KEGG hsa:2264; KEGG hsa:3645; KEGG hsa:5156; KEGG hsa:5159. Original Kegg Entry Description for “EGFR, ERBB, ERBB1, HER1, PIG61, mENA”: epidermal growth factor receptor Description for “FGFR1, BFGFR, CD331, CEK, FGFBR, FGFR-1, FLG, FLJ99988, FLT-2, FLT2, HBGFR, KAL2, N-SAM, OGD, bFGF-R-1”: fibroblast growth factor receptor 1 Description for “FGFR3, ACH, CD333, CEK2, HSFGFR3EX, JTK4”: fibroblast growth factor receptor 3 (EC:2.7.10.1) Description for “FGFR2, BEK, BFR-1, CD332, CEK3, CFD1, ECT1, FLJ98662, JWS, K-SAM, KGFR, TK14, TK25”: fibroblast growth factor receptor 2 Description for “FGFR4, CD334, JTK2, MGC20292, TKF”: fibroblast growth factor recepto
- FGF19: symbol qual_FGF19; KEGG hsa:1950; KEGG hsa:2246; KEGG hsa:2247; KEGG hsa:2248; KEGG hsa:2249; KEGG hsa:2250; KEGG hsa:2251; KEGG hsa:2252. Original Kegg Entry Description for “EGF, HOMG4, URG”: epidermal growth factor Description for “FGF1, AFGF, ECGF, ECGF-beta, ECGFA, ECGFB, FGF-alpha, FGFA, GLIO703, HBGF1”: fibroblast growth factor 1 (acidic) Description for “FGF2, BFGF, FGFB, HBGF-2”: fibroblast growth factor 2 (basic) Description for “FGF3, HBGF-3, INT2”: fibroblast growth factor 3 Description for “FGF4, HBGF-4, HST, HST-1, HSTF1, K-FGF, KFGF”: fibroblast growth factor 4 Description for “FGF5, HBGF-5, Smag-82”: fibroblast growth factor 5 Description for “FGF6, HBGF-6, HST2”: fibroblast growth factor 6 Description for “FGF7,
- INS: symbol qual_INS; KEGG hsa:3630; GeneID 3630; OMIM:176730; Ensembl ENSG00000254647; UniProt P01308 INS; hgnc HGNC:6081. Original Kegg Entry Description for “INS, IDDM2, ILPR, IRDN, MODY10”: insulin
- LPS: symbol qual_LPS; KEGG C00338; CHEBI:16412. Original Kegg Entry LPS All given names: Lipopolysaccharide LPS
- CD14: symbol qual_CD14; KEGG hsa:2149; KEGG hsa:929; GeneID 2149; GeneID 929; OMIM:187930; OMIM:158120; Ensembl ENSG00000181104; Ensembl ENSG00000170458. Original Kegg Entry Description for “F2R, CF2R, HTR, PAR-1, PAR1, TR”: coagulation factor II (thrombin) receptor Description for “CD14”: CD14 molecule
- MAPK signaling pathway: symbol qual_MAPK_signaling_pathway; KEGG hsa04010. Original Kegg Entry MAPK signaling pathway - Homo sapiens (human)
- Adherens junction: symbol qual_Adherens_junction; KEGG hsa04520; GO:0005912. Original Kegg Entry Adherens junction - Homo sapiens (human)
- Focal adhesion: symbol qual_Focal_adhesion; KEGG hsa04510; GO:0005925. Original Kegg Entry Focal adhesion - Homo sapiens (human)
- ACT: symbol qual_ACT; KEGG hsa:60; KEGG hsa:71; GeneID 60; GeneID 71; OMIM:102630; OMIM:102560; Ensembl ENSG00000075624; Ensembl ENSG00000184009. Original Kegg Entry Description for “ACTB, PS1TP5BP1”: actin, beta Description for “ACTG1, ACT, ACTG, DFNA20, DFNA26”: actin, gamma 1
- MYH: symbol qual_MYH; KEGG hsa:4627; KEGG hsa:4628; KEGG hsa:79784; GeneID 4627; GeneID 4628; GeneID 79784; OMIM:160775; OMIM:160776. Original Kegg Entry Description for “MYH9, BDPLT6, DFNA17, EPSTS, FTNS, MGC104539, MHA, NMHC-II-A, NMMHCA”: myosin, heavy chain 9, non-muscle Description for “MYH10, MGC134913, MGC134914, NMMHCB”: myosin, heavy chain 10, non-muscle Description for “MYH14, DFNA4, DKFZp667A1311, FLJ13881, FLJ43092, KIAA2034, MHC16, MYH17, NMHC_II-C, NMHC-II-C, myosin”: myosin, heavy chain 14, non-muscle (EC:3.6.4.1)
- undefined: symbol qual_undefined; KEGG hsa:1398; KEGG hsa:1399; KEGG hsa:9564; KEGG hsa:5747. Original Kegg Entry This species is a group, consisting of 3 components: CRK BCAR1 PTK2

Logical rules
- PIK3: 
   inputs: VAV3 (regulates)
- VCL: 
   inputs: PIKFYVE (regulates)
- ACTN: 
   inputs: PIKFYVE (regulates)
- PIKFYVE: 
   inputs: VCL (regulates)
- GNA1: 
   inputs: CD14 (activates)
- ARHGEF1: 
   inputs: GNA1 (activates)
- RHOA: 
   inputs: ARHGEF1 (activates)
- ROCK: 
   inputs: RHOA (activates)
- DIAPH: 
   inputs: RHOA (activates)
- PFN: 
   inputs: DIAPH (activates)
- MYL: 
   inputs: ROCK (activates)
- SOS: 
   inputs: FGFR2 (activates)
- NRAS: 
   inputs: SOS (activates)
- BRAF: 
   inputs: NRAS (activates)
- PIK3: 
   inputs: NRAS (activates)
- ARHGEF6: 
   inputs: NRAS (activates)
- SRC: 
   inputs: ITG (activates)
- undefined: 
   inputs: ITG (activates)
- GNG12: 
   inputs: CHRM5 (activates)
- FGD: 
   inputs: GNG12 (activates)
- CDC42: 
   inputs: FGD (activates)
- PAK: 
   inputs: CDC42 (activates)
- IQGAP: 
   inputs: RAC (activates)
- IQGAP: 
   inputs: CDC42 (activates)
- DIAPH3: 
   inputs: CDC42 (activates)
- WAS: 
   inputs: CDC42 (activates)
- BAIAP2: 
   inputs: DIAPH3 (activates)
- ENAH: 
   inputs: BAIAP2 (activates)
- ARPC: 
   inputs: WAS (activates)
- ARHGEF4: 
   inputs: APC (activates)
- RAC: 
   inputs: ARHGEF4 (activates)
- ARPC: 
   inputs: undefined (activates)
- BAIAP2: 
   inputs: RAC (activates)
- WASF2: 
   inputs: BAIAP2 (activates)
- ARPC: 
   inputs: WASF2 (activates)
- EZR: 
   inputs: SLC9A1 (activates)
- DOCK1: 
   inputs: undefined (activates)
- RAC: 
   inputs: DOCK1 (activates)
- PAK: 
   inputs: RAC (activates)
- MAP2K: 
   inputs: BRAF (regulates)
- MAPK: 
   inputs: MAP2K (regulates)
- SLC9A1: 
   inputs: ROCK (regulates)
- PIKFYVE: 
   inputs: ROCK (regulates)
- ARHGEF: 
   inputs: PAK (regulates)
- ARHGAP35: 
   inputs: SRC (regulates)
- LIMK: 
   inputs: PAK (regulates)
- LIMK: 
   inputs: ROCK (regulates)
- ROCK: 
   inputs: MAPK (inhibits)
- PPP1: 
   inputs: ROCK (inhibits)
- MYLK: 
   inputs: PAK (inhibits)
- MYL: 
   inputs: MYLK (regulates)
- CFL: 
   inputs: LIMK (inhibits)
- CFL: 
   inputs: SSH (regulates)
- MYL: 
   inputs: PPP1 (inhibits)
- GIT1: 
   inputs: ARHGEF (activates)
- PXN: 
   inputs: GIT1 (inhibits)
- PFN: 
   inputs: ACT (regulates)
- ACT: 
   inputs: MYH (regulates)
- MYL: 
   inputs: MYH (regulates)
- CFL: 
   inputs: ACT (regulates)
- ARPC: 
   inputs: ACT (regulates)
- PFN: 
   inputs: ACT (regulates)
- TMSB4: 
   inputs: ACT (regulates)
- ARPC: 
   inputs: ACT (regulates)
- RHOA: 
   inputs: ARHGAP35 (inhibits)
- ARHGEF1: 
   inputs: ARHGEF (inhibits)
- RAC: 
   inputs: RHOA (inhibits)
- GSN: 
   inputs: PIKFYVE (inhibits)
- RAC: 
   inputs: ARHGEF6 (activates)
- RAC: 
   inputs: ARHGEF (activates)
- PAK: 
   inputs: GNG12 (activates)
- undefined: 
   inputs: RAC (inhibits)
- undefined: 
   inputs: undefined (inhibits)
- ARPC: 
   inputs: ACT (regulates)
- RAC: 
   inputs: VAV3 (activates)